Organism: Burkholderia pseudomallei (strain 1710b)

Member: Phosphatidylglycerol--prolipoprotein diacylglyceryl transferase, gene lgt (BURPS1710b_1182), UniProt Q3JV10, EC 2.5.1.145
  L-cysteinyl-[prolipoprotein] + a 1,2-diacyl-sn-glycero-3-phospho-(1'-sn-glycerol) = an S-1,2-diacyl-sn-glyceryl-L-cysteinyl-[prolipoprotein] + sn-glycerol 1-phosphate + H(+) [RHEA:56712]
  Location: Cell inner membrane; Multi-pass membrane protein
  Function: Catalyzes the transfer of the diacylglyceryl group from phosphatidylglycerol to the sulfhydryl group of the N-terminal cysteine of a prolipoprotein, the first step in the formation of mature lipoproteins.
  Evidence for the pathway: by sequence model

Pathway: lipoprotein biosynthesis (diacylglyceryl transfer) (protein modification) in Burkholderia pseudomallei (strain 1710b).
